# 3-deoxy-D-manno-octulosonate aldolase
EC 4.1.2.23
Class: Lyases > Carbon-carbon lyases > Aldehyde-lyases
Systematic name: 3-deoxy-D-manno-octulosonate D-arabinose-lyase (pyruvate-forming)
Also called: 2-keto-3-deoxyoctonate aldolase; KDOaldolase; 3-deoxyoctulosonic aldolase; 2-keto-3-deoxyoctonic aldolase; 3-deoxy-D-manno-octulosonic aldolase; 3-deoxy-D-manno-octulosonate D-arabinose-lyase

Reaction:
3-deoxy-D-manno-octulosonate = pyruvate + D-arabinose

Reactions in KEGG:
3-Deoxy-D-manno-octulosonate <=> Pyruvate + D-Arabinose (R01576)

Substrates:
3-deoxy-D-manno-octulosonate

Products:
pyruvate; D-arabinose

History:
EC 4.1.2.23 created 1972

References:
Ghalambor MA and Heath EC. The biosynthesis of cell wall lipopolysaccharide in Escherichia coli. V. Purification and properties of 3-deoxy-D-manno-octulosonate aldolase. J Biol Chem 241:3222-7 (1966) PMID:5912115
